Pathway figure: Axl Is Essential for in-vitro Angiogenesis Induced by Vitreous From Patients With Proliferative Diabetic Retinopathy
Paper: Axl Is Essential for in-vitro Angiogenesis Induced by Vitreous From Patients With Proliferative Diabetic Retinopathy. Wenyi Wu, et al. Front Med (Lausanne). 2021;8:787150. PMC8734562, F5
Text mining of the figure suggests these Homo sapiens genes: VEGFA, VEGFB, VEGFC, VEGFD, PGF, KDR, GAS6, PIK3CA, PIK3CB, PIK3CD, PIK3CG, PIK3R3, PIK3R4, PIK3R5, PIK3R6, PIK3R1, PIK3R2, AKT1, AKT2, AKT3, AXL, NTM

Caption: Diagram of Axl contribution to angiogenesis. Axl can be activated by Gas6 direct binding and vascular endothelial growth factor (VEGF) indirectly via reactive oxygen species (ROS)/Src-family protein tyrosine kinases, triggering the signaling pathway of PI3K/Akt and initiating pathological angiogenesis.
